Prednisone
Mus musculus, Comparative Toxicogenomics Database, MeSH D011241

Prednisone results in decreased expression of mRNA:
- Akt1, Alb, Bax, Casp9, Cpt1a, Cxcl12, Dlk1, Hnf4a, Igf1, Itgb1, Map2k1, Map2k2, Mapk1, Mapk3, Mki67, Pcna, Ppara, Prom1, Ptprc (PMID 38439560)
- Acan, Col2a1, Smad3, Sox9, Tgfbr1 (PMID 38211732)

Prednisone results in decreased expression of protein:
- Acan, Col2a1, Smad3, Tgfbr1 (PMID 38211732)
- Cebpa, Hnf4a, Pcna (PMID 38439560)

Prednisone results in increased expression of mRNA:
- Cyp27a1, G6pc1, Krt19, Pck1 (PMID 38439560)

Prednisone affects the expression of mRNA:
- Cebpa, Sox9 (PMID 38439560)

Interactions in context:
- ABCB1A protein affects the susceptibility to Prednisone (PMID 15502009)
- ABCB1B protein affects the susceptibility to Prednisone (PMID 15502009)
- Prednisone inhibits the reaction [FAS protein mutant form results in decreased expression of PPARG protein] (PMID 38555047)
- Prednisone inhibits the reaction [FAS protein mutant form results in increased expression of IL17A protein] (PMID 38555047)
- Prednisone inhibits the reaction [FAS protein mutant form results in increased expression of NFKB1 protein] (PMID 38555047)
- Prednisone inhibits the reaction [FAS protein mutant form results in increased expression of STAT3 protein] (PMID 38555047)
- Prednisone inhibits the reaction [FAS protein mutant form results in increased expression of TNF protein] (PMID 38555047)
- Prednisone binds to and results in increased activity of NR3C1 protein (PMID 28973534)

Effects on cell and tissue processes:
- Prednisone inhibits the reaction [FAS protein mutant form results in increased collagen fibril organization], in Kidney (PMID 38555047)
- Prednisone promotes the reaction [INS protein results in increased establishment of protein localization to plasma membrane], in 3T3-L1 Cells (PMID 30591588)
- Prednisone promotes the reaction [[INS protein results in increased establishment of protein localization to plasma membrane] which affects the localization of SLC2A4 protein], in 3T3-L1 Cells (PMID 30591588)
- Prednisone results in increased gluconeogenesis, in Liver (PMID 38439560)
- Prednisone results in decreased liver development, in Liver (PMID 38439560)
- Prednisone results in increased negative regulation of cell population proliferation, in Liver (PMID 28973534)
- Prednisone results in increased negative regulation of fatty acid beta-oxidation, in Liver (PMID 38439560)
- Prednisone results in increased negative regulation of hemopoiesis, in Liver (PMID 38439560)
- Prednisone results in increased negative regulation of hepatocyte differentiation, in Liver, Hepatocytes (PMID 38439560)
- Prednisone results in increased negative regulation of hepatocyte proliferation, in Liver, Hepatocytes (PMID 38439560)
- Prednisone results in increased negative regulation of response to drug, in Lung (PMID 29408570)
- [Prednisone results in increased negative regulation of response to drug] which results in decreased susceptibility to Bleomycin, in Lung (PMID 29408570)
- Prednisone inhibits the reaction [FAS protein mutant form affects neutrophil homeostasis], in Blood (PMID 38555047)
- Prednisone results in increased positive regulation of bile acid biosynthetic process, in Liver (PMID 38439560)
- Prednisone inhibits the reaction [Bleomycin results in increased positive regulation of collagen biosynthetic process], in Lung (PMID 29408570)
- Prednisone results in increased positive regulation of epithelial cell differentiation, in Liver, Epithelial Cells (PMID 38439560)
